Automatic matches of the figure's words to Homo sapiens gene names (unchecked): STAT1, JAK1, TYK2, IFNAR1, STAT2, MAVS, IRF9, IRF1, TBK1, IRF3

Caption: Cascade of events that leads to interferons (IFN) mediated antiviral response. The blue pathway leads to the phosphorylation and nuclear translocation of IRF3 thus activating the transcription of the IFN1 and IFN3 genes. This allows the secretion of both IFNs followed by the binding to their respective receptors leading to the activation of the JAK1/TYK2 pathway (depicted in orange). This is followed by the formation of the tripartite transcription factor (ISGF3) complex thus activating interferon stimulated response elements (ISRE) sites resulting in an effective antiviral response (depicted in green). After STAT2 degradation, STAT1 phosphorylation and homo-dimerization increases leading to the formation of gamma activated factor (GAF) elements and up-regulation of IRF1 []. This leads to the up-regulation of pro-inflammatory cytokines. ZIKV NS5 interferes at the steps colored in yellow; NS5 binds to TBK1 preventing its phosphorylation and activation by the TRAF’s and also binds STAT2 marking it for proteasomal degradation [,,].
Paper: Importance of Zika Virus NS5 Protein for Viral Replication. Hesham Elshahawi, et al. Pathogens. 2019 Dec;8(4):169. PMC6963216, F2
Pathway figure: Cascade of events that leads to interferons (IFN) mediated antiviral response
